Ortholog: uncharacterized protein
KEGG ortholog K09190

[Genes in model organisms]
- Bacillus subtilis subsp. subtilis 168: ycgG, yqcI
